Organism: Homo sapiens
Source: HGNC, mainclass

Members (18):
- CETN2, DDB1, DDB2, GTF2H1, GTF2H2, GTF2H3, GTF2H4, GTF2H5, LIG1, MMS19, MNAT1, RAD23A, RAD23B, RPA1, RPA2, RPA3, RPA4, XAB2

Category: Nucleotide excision repair